ATP5MC2 (ATP synthase, H+ transporting, mitochondrial Fo complex, subunit C2 (subunit 9))
Signalling relations curated in SPIKE. Organism: Homo sapiens.

Interacts with: RBM10 (IP) [PMID 16713569]